MNXR184183: poly(ribitol-phosphate) beta-N-acetylglucosaminyltransferase

Reaction: UDP (MNXM1102128) + [2-(betaGlcNac)-Rib-ol-P]n-[2-(alphaGlcNac)-Rib-ol-P]-Gro-P-Gro-P-ManNAc-GlcNAc-PP-undecaprenol (MNXM163613) = UDP-N-acetyl-alpha-D-glucosamine (MNXM1104529) + (Rib-ol-P)n-[2-(alphaGlcNac)-Rib-ol-P]-Gro-P-Gro-P-ManNAc-GlcNAc-PP-undecaprenol (MNXM743804)
Not balanced or not checked.
Compounds:
- UDP (MNXM1102128; chebi:58223), C9H11N2O12P2, charge -3, SMILES O=C1C=CN([C@@H]2O[C@H](COP(=O)([O-])OP(=O)([O-])[O-])[C@@H](O)[C@H]2O)C(=O)N1
- [2-(betaGlcNac)-Rib-ol-P]n-[2-(alphaGlcNac)-Rib-ol-P]-Gro-P-Gro-P-ManNAc-GlcNAc-PP-undecaprenol (MNXM163613; metacycM:CPD-19311), C103H173N4O50P6*, charge -6, SMILES [*]C[C@H](O)[C@H](O)[C@@H](COP(=O)([O-])OC[C@H](O)[C@H](O)[C@@H](COP(=O)([O-])OC[C@@H](O)COP(=O)([O-])OC[C@@H](O)COP(=O)([O-])O[C@H]1[C@H](O)[C@H](NC(C)=O)[C@H](OC2[C@@H](CO)O[C@H](OP(=O)([O-])OP(=O)([O-])OC/C=C(/C)CC/C=C(/C)CC/C=C(/C)CC/C=C(/C)CC/C=C(/C)CC/C=C(/C)CC/C=C(/C)CC/C=C(/C)CC/C=C(\C)CC/C=C(\C)CCC=C(C)C)[C@H](NC(C)=O)[C@H]2O)O[C@@H]1CO)O[C@H]1O[C@H](CO)[C@@H](O)[C@H](O)[C@H]1NC(C)=O)O[C@@H]1O[C@H](CO)[C@@H](O)[C@H](O)[C@H]1NC(C)=O
- UDP-N-acetyl-alpha-D-glucosamine (MNXM1104529; chebi:57705), C17H25N3O17P2, charge -2, SMILES CC(=O)N[C@H]1[C@@H](OP(=O)([O-])OP(=O)([O-])OC[C@H]2O[C@@H](N3C=CC(=O)NC3=O)[C@H](O)[C@@H]2O)O[C@H](CO)[C@@H](O)[C@@H]1O
- (Rib-ol-P)n-[2-(alphaGlcNac)-Rib-ol-P]-Gro-P-Gro-P-ManNAc-GlcNAc-PP-undecaprenol (MNXM743804; metacycM:CPD-19793), C95H160N3O45P6*, charge -6, SMILES [*]C[C@H](O)[C@H](O)[C@H](O)COP(=O)([O-])OC[C@H](O)[C@H](O)[C@@H](COP(=O)([O-])OC[C@@H](O)COP(=O)([O-])OC[C@@H](O)COP(=O)([O-])O[C@H]1[C@H](O)[C@H](NC(C)=O)[C@H](OC2[C@@H](CO)O[C@H](OP(=O)([O-])OP(=O)([O-])OC/C=C(/C)CC/C=C(/C)CC/C=C(/C)CC/C=C(/C)CC/C=C(/C)CC/C=C(/C)CC/C=C(/C)CC/C=C(/C)CC/C=C(\C)CC/C=C(\C)CCC=C(C)C)[C@H](NC(C)=O)[C@H]2O)O[C@@H]1CO)O[C@H]1O[C@H](CO)[C@@H](O)[C@H](O)[C@H]1NC(C)=O
EC numbers: 2.4.1.355 (poly(ribitol-phosphate) beta-N-acetylglucosaminyltransferase)

The same reaction in each source database:
- ModelSEED rxn41677: UDP-N-acetylglucosamine + CPD-19793 = UDP + CPD-19311
